Relations of Homo sapiens BCORL1 in Comparative Toxicogenomics Database, through Pathway Commons
This database curates links between chemicals and genes. Its gene-to-gene pairs are inferred by rule, often only because both genes are linked to the same chemical, so the cited papers may not show a direct effect.

BCORL1 has its state changed by ABCB1 [PMID 25728017, 28903495]; ALAD [PMID 16341691, 19515364, 20510440, 28903495, 30025905, 30081045]; ALDH2 [PMID 28212632, 28903495]; BACH1 [PMID 28903495, 36096218]; CXCL8 [PMID 25435355, 28238931]; GCLM [PMID 25728017, 28903495]; GSTT1 [PMID 25728017, 28903495]; HECTD4 [PMID 28212632, 28903495]; HSPA1A [PMID 25435355, 31730894]; MT2A [PMID 22005883, 28903495]; MYL2 [PMID 28212632, 28903495]; SLC11A2 [PMID 25483413, 28903495]; SLC4A7 [PMID 17687451, 28903495]; STIM1 [PMID 24953315, 28903495]; TRPC1 [PMID 24953315, 28903495]; VDR [PMID 19515364, 20692022, 23433214, 28903495].
BCORL1 is affected by CGP 52608 [PMID 28238834]; Delta(9)-tetrahydrocannabinol [PMID 16597638]; FR900359 [PMID 37730182]; N(alpha)-methyl-L-tryptophan [PMID 31054353]; all-trans-retinoic acid [PMID 23724009]; atrazine [PMID 22378314, 31315571]; benzo[a]pyrene [PMID 20064835, 25435355, 27901495]; cadmium atom [PMID 35301059]; caffeine [PMID 35688186]; cannabidiol [PMID 27918106]; coumarin [PMID 35688186]; dicrotophos [PMID 28302478]; hydrogen peroxide [PMID 20044591]; lead(0) [PMID 28903495]; leflunomide [PMID 28988120]; niclosamide [PMID 31398420, 36318118]; paracetamol [PMID 29067470, 33387578]; sunitinib [PMID 31533062]; testosterone enanthate [PMID 17440010]; urethane [PMID 28818685]; valproic acid [PMID 29154799].
BCORL1 is in a complex with RORA.